Organism: Methanobrevibacter ruminantium (strain ATCC 35063 / DSM 1093 / JCM 13430 / OCM 146 / M1) (Methanobacterium ruminantium)

Member: 2-amino-5-formylamino-6-ribosylaminopyrimidin-4(3H)-one 5'-monophosphate deformylase, gene arfB (mru_1283), UniProt D3E3M2, EC 3.5.1.102
  2-amino-5-formylamino-6-(5-phospho-D-ribosylamino)pyrimidin-4(3H)-one + H2O = 2,5-diamino-6-(1-D-ribosylamino)pyrimidin-4(3H)-one 5'-phosphate + formate + H(+) [RHEA:27282]
  Cofactors: Fe(2+), Zn(2+)
  Evidence for the pathway: by sequence model
Member: 2-phospho-L-lactate guanylyltransferase, gene cofC (mru_0953), UniProt D3E2P3, EC 2.7.7.68
  (2S)-2-phospholactate + GTP + H(+) = (2S)-lactyl-2-diphospho-5'-guanosine + diphosphate [RHEA:63424]
  Evidence for the pathway: by sequence model

Pathway: coenzyme F420 biosynthesis (cofactor biosynthesis) in Methanobrevibacter ruminantium (strain ATCC 35063 / DSM 1093 / JCM 13430 / OCM 146 / M1) (Methanobacterium ruminantium).
